Organism: Thermus thermophilus (strain ATCC 27634 / DSM 579 / HB8)

Member: Bifunctional protein FolD, gene folD (TTHA1120), UniProt Q5SJ94, EC 1.5.1.5, 3.5.4.9
  (6R)-5,10-methylene-5,6,7,8-tetrahydrofolate + NADP(+) = (6R)-5,10-methenyltetrahydrofolate + NADPH [RHEA:22812]
  (6R)-5,10-methenyltetrahydrofolate + H2O = (6R)-10-formyltetrahydrofolate + H(+) [RHEA:23700]
  Function: Catalyzes the oxidation of 5,10-methylenetetrahydrofolate to 5,10-methenyltetrahydrofolate and then the hydrolysis of 5,10-methenyltetrahydrofolate to 10-formyltetrahydrofolate.
  Evidence for the pathway: by sequence model
Member: Serine hydroxymethyltransferase, gene glyA (TTHA1524), UniProt Q5SI56, EC 2.1.2.1
  (6R)-5,10-methylene-5,6,7,8-tetrahydrofolate + glycine + H2O = (6S)-5,6,7,8-tetrahydrofolate + L-serine [RHEA:15481]
  Cofactors: pyridoxal 5'-phosphate
  Location: Cytoplasm
  Evidence for the pathway: by sequence model

Pathway: tetrahydrofolate interconversion (one-carbon metabolism) in Thermus thermophilus (strain ATCC 27634 / DSM 579 / HB8).
